Possible Homo sapiens genes, matched automatically to the figure's text: HNRNPA1, SMG1, UPF1
Possible Mus musculus genes, matched automatically to the figure's text: htr, Hnrnpa1, Smg1, Upf1

Caption: Speculative model of TERRA, hnRNP A1, and hTR/DNA-PKcs interactions at telomeres. The presence of “free” hTR (not associated with TERRA) stimulates DNA-PKcs phosphorylation of hnRNP A1, an event that contributes to the removal of TERRA from telomeres and may be especially important at leading-strand telomeres due to sequence complementary with TERRA. hnRNP A1 shuttling of TERRA off telomeres and out of the nucleus to the cytoplasm may aid the NMD pathway of TERRA degradation and serve to regulate TERRA levels in a cell cycle dependent manner. This supposition is supported by previous demonstrations of SMG1 stimulation and UPF1 action at leading-strand telomeres (Chawla et al., ). As TERRA is also complementary to hTR, when TERRA levels are low in S-phase, hnRNP A1 may also aid in the recruitment of hTR to its 3′ single-stranded overhang/substrate on newly replicated lagging-strand telomeres. When TERRA levels are high (e.g., in G1), sequestration of hTR by TERRA limits TERRA localization to telomeres, and influences the balance of free to telomere-bound TERRA.
Paper: TERRA, hnRNP A1, and DNA-PKcs Interactions at Human Telomeres. Phuong N. Le, et al. Front Oncol. 2013;3:91. PMC3628365, F9
Pathway figure: Speculative model of TERRA, hnRNP A1, and hTR/DNA-PKcs interactions at telomeres
